AATF: innate immunity interactions
Curated in InnateDB. Organism: Homo sapiens.

AATF physically interacts with PIN1 (physical interaction). gst pull down, epithelial cell, colorectal cancer cell line, PMID 17468107; coimmunoprecipitation, epithelial cell, colorectal cancer cell line, PMID 17468107
MDM2 physically interacts with AATF (physical interaction). coimmunoprecipitation, epithelial cell, colorectal cancer cell line, PMID 17468107; anti tag coimmunoprecipitation, epithelial cell, colorectal cancer cell line, PMID 17468107